TIN2 complex

Organism: Homo sapiens

Subunits:
Adrenocortical dysplasia protein homolog (ACD, UniProt Q96AP0). Component of the shelterin complex (telosome) that is involved in the regulation of telomere length and protection. Shelterin associates with arrays of double-stranded TTAGGG repeats added by telomerase and protects chromosome ends; without its protective activity, telomeres are no longer hidden from the DNA damage surveillance and chromosome ends are inappropriately processed by DNA repair pathways. Promotes binding of POT1 to single-stranded telomeric DNA. Modulates the inhibitory effects of POT1 on telomere elongation. The ACD-POT1 heterodimer enhances telomere elongation by increasing telomerase processivity. Plays a role in shelterin complex assembly. May play a role in organogenesis.
Protection of telomeres protein 1 (POT1, UniProt Q9NUX5). Component of the telomerase ribonucleoprotein (RNP) complex that is essential for the replication of chromosome termini. Is a component of the double-stranded telomeric DNA-binding TRF1 complex which is involved in the regulation of telomere length by cis-inhibition of telomerase. Also acts as a single-stranded telomeric DNA-binding protein and thus may act as a downstream effector of the TRF1 complex and may transduce information about telomere maintenance and/or length to the telomere terminus. Component of the shelterin complex (telosome) that is involved in the regulation of telomere length and protection. Shelterin associates with arrays of double-stranded TTAGGG repeats added by telomerase and protects chromosome ends; without its protective activity, telomeres are no longer hidden from the DNA damage surveillance and chromosome ends are inappropriately processed by DNA repair pathways. Binds to two or more telomeric single-stranded 5'-TTAGGG-3' repeats (G-strand) and with high specificity to a minimal telomeric single-stranded 5'-TAGGGTTAG-3' sequence. Binds telomeric single-stranded sequences internally or at proximity of a 3'-end. Its activity is TERT dependent but it does not increase TERT activity by itself. In contrast, the ACD-POT1 heterodimer enhances telomere elongation by increasing telomerase processivity.
Telomeric repeat-binding factor 2 (TERF2, UniProt Q15554). Binds the telomeric double-stranded 5'-TTAGGG-3' repeat and plays a central role in telomere maintenance and protection against end-to-end fusion of chromosomes. In addition to its telomeric DNA-binding role, required to recruit a number of factors and enzymes required for telomere protection, including the shelterin complex, TERF2IP/RAP1 and DCLRE1B/Apollo. Component of the shelterin complex (telosome) that is involved in the regulation of telomere length and protection. Shelterin associates with arrays of double-stranded 5'-TTAGGG-3' repeats added by telomerase and protects chromosome ends; without its protective activity, telomeres are no longer hidden from the DNA damage surveillance and chromosome ends are inappropriately processed by DNA repair pathways. Together with DCLRE1B/Apollo, plays a key role in telomeric loop (T loop) formation by generating 3' single-stranded overhang at the leading end telomeres: T loops have been proposed to protect chromosome ends from degradation and repair. Required both to recruit DCLRE1B/Apollo to telomeres and activate the exonuclease activity of DCLRE1B/Apollo. Preferentially binds to positive supercoiled DNA. Together with DCLRE1B/Apollo, required to control the amount of DNA topoisomerase (TOP1, TOP2A and TOP2B) needed for telomere replication during fork passage and prevent aberrant telomere topology. Recruits TERF2IP/RAP1 to telomeres, thereby participating in to repressing homology-directed repair (HDR), which can affect telomere length.
TERF1-interacting nuclear factor 2 (TINF2, UniProt Q9BSI4). Component of the shelterin complex (telosome) that is involved in the regulation of telomere length and protection. Shelterin associates with arrays of double-stranded TTAGGG repeats added by telomerase and protects chromosome ends; without its protective activity, telomeres are no longer hidden from the DNA damage surveillance and chromosome ends are inappropriately processed by DNA repair pathways. Plays a role in shelterin complex assembly. Isoform 1 may have additional role in tethering telomeres to the nuclear matrix.